A KEGG ortholog group

Pathways
* Two-component system (map02020)

Functional classification
* KEGG Orthology (KO) > Brite Hierarchies > Protein families: signaling and cellular processes > Two-component system
* Two-component system > NarL family > DevS-DevR (redox response)

This ortholog is two-component system, NarL family, response regulator DevR.
KEGG ortholog K07695
Symbol: devR

Genes in model organisms
* Mycobacterium tuberculosis H37Rv: devR

Cross-references
* COG: COG2197
* GO: 0000156

References
* Dasgupta N et al. Characterization of a two-component system, devR-devS, of Mycobacterium tuberculosis. Tuber Lung Dis 80:141-59 (2000) PMID:10970762 [M.tuberculosis]
